A biochemical reaction

Equation
CDP-4-dehydro-3,6-dideoxy-D-glucose + NADP+ + H2O <=> CDP-4-dehydro-6-deoxy-D-glucose + NADPH + H+

Compounds
  H2O (C00001, H2O)
  NADPH (C00005, C21H30N7O17P3)
  NADP+ (C00006, C21H29N7O17P3)
  H+ (C00080, H)
  CDP-4-dehydro-6-deoxy-D-glucose (C01219, C15H23N3O15P2)
  CDP-4-dehydro-3,6-dideoxy-D-glucose (C04297, C15H23N3O14P2)

Substrate-product pairs
  NADPH / NADP+ (RC00001)
  CDP-4-dehydro-6-deoxy-D-glucose / CDP-4-dehydro-3,6-dideoxy-D-glucose (RC00230)

Pathways
  Biosynthesis of various nucleotide sugars (map00541)
  Metabolic pathways (map01100)
  Biosynthesis of nucleotide sugars (map01250)

Modules
  CDP-Tyv biosynthesis, Glc-1P => CDP-Par => CDP-Tyv (M01029)
  CDP-Abe biosynthesis, Glc-1P => CDP-Abe (M01030)
  CDP-Asc biosynthesis, Glc-1P => CDP-Asc (M01031)

Name of this reaction: CDP-4-dehydro-3,6-dideoxy-D-glucose:NADP+ 3-oxydoreductase
KEGG reaction R03392

Enzymes
  CDP-4-dehydro-6-deoxyglucose reductase (EC 1.17.1.1)

Orthologs
  CDP-4-dehydro-6-deoxyglucose reductase, E3 (ascD, ddhD, K00523)
  CDP-4-dehydro-6-deoxyglucose reductase, E1 (ascC, ddhC, K12452)

Comment
  NAD+ (see R03391)
  multi-step reaction

Cross-references
  RHEA: 19660
